Organism: Betacoronavirus England 1
Assembly: Homooligomer

Components:
1. N (Nucleoprotein, UniProt K9N4V7)

Disease: Coronavirus infectious disease [EFO:0007224]: results in infection in animals and humans, has material basis in coronaviruses, which are transmitted by droplet spread of respiratory secretions or transmitted by ingestion of contaminated food.
PDB structures: 6lz8, 6lz6, 6kl5, 6kl2
Evidence: physical interaction evidence used in manual assertion (ECO:0000353); wwpdb:6kl6
References: PMID 32105468, PMID 32288963, PMID 29793506, PMID 32589897

Complex: MERS-CoV nucleocapsid complex
Complex Portal accession: CPX-5770

Forms the helical ribonucleocapsid (RNP) of the SARS-CoV coronavirus. Packages the positive strand viral genome RNA and plays a fundamental role during virion assembly through its interactions with the viral genome and membrane protein M (K9N7A1). Recognises and binds to a packaging signal, a cis-regulatory element encoded within the viral RNA. Plays an important role in enhancing the efficiency of subgenomic viral RNA transcription as well as viral replication. May form viral-like particles (VLPs) together with proteins M, E (K9N5R3) and S (K9N5Q8) without the requirement of genomic RNA (by similarity from SARS-CoV, CPX-5720). By analogy from SARS-CoV-2 (CPX-5686), may inhibit type I interferon (IFN-beta) activation and downstream innate immune responses.

Properties: Forms homodimers that bind to genomic RNA at multiple sites; the binding strength is enhanced by the multi-valency effect. Both, the N- and the C-terminal domains are necessary for packaging the genomic sequences. Subsequently, the C-terminal domain forms oligomers that drive helical nucleocapsid formation and virion assembly.

Gene Ontology: viral capsid (GO:0019028); viral RNA genome packaging (GO:0019074); single-stranded RNA binding (GO:0003727); host cell Golgi apparatus (GO:0044177); negative regulation of interferon-beta production (GO:0032688)